STMN1 (stathmin 1)
Signalling relations curated in SPIKE. Organism: Homo sapiens.

- Upstream: MIR223 inhibits (-) STMN1. Luciferase activity assay [Wong 2008, PMID 18555017]
- Interacts with: VHL (Y2H) [PMID 17145710]; HLA-B (Y2H) [PMID 17145710, 17353931]; HSPA8 (IP) [PMID 16713569]; AGFG1 (IP) [PMID 16713569]; UBQLN4 (IP) [PMID 16713569]; PINX1 (IP) [PMID 17353931]; CDKN1B (Y2H) [PMID 17145710]; HSPA5 (IP) [PMID 16713569]; CIB1 (IP) [PMID 15652749]